Insights Into Parkin-Mediated Mitophagy in Alzheimer's Disease: A Systematic Review
Insights Into Parkin-Mediated Mitophagy in Alzheimer's Disease: A Systematic Review. Sepideh Goudarzi, et al. Front Aging Neurosci. 2021;13:674071. PMC8358451, F4

Chemical structures of the enhancers of the PINK/Parkin pathway.
